Malonyl-CoA biosynthesis in Burkholderia mallei (strain ATCC 23344)

Class: Lipid metabolism

Sub-pathway: malonyl-CoA from acetyl-CoA
Step 1 of 1: Acetyl-coenzyme A carboxylase carboxyl transferase subunit alpha, gene accA (BMA1654), UniProt Q62J39, EC 2.1.3.15
  N(6)-carboxybiotinyl-L-lysyl-[protein] + acetyl-CoA = N(6)-biotinyl-L-lysyl-[protein] + malonyl-CoA [RHEA:54728]
  Location: Cytoplasm
  Evidence for the pathway: by sequence model
